Ankrah2021 - Genome scale metabolic model of Drosophila gut microbe Acetobacter fabarum (BioModels MODEL2002040002): Carotenoid biosynthesis
Organism: Acetobacter fabarum
2 reactions and 3 genes.

1. Geranylgeranyltransferase (CHO), EC 2.5.1.32
   2 Geranylgeranyl diphosphate -> Diphosphate + Prephytoene diphosphate  (cytoplasm)
   Genes: HK20_03720 or HK20_03715 or HK20_03710

2. PPHTDK, EC 2.5.1.32
   Prephytoene diphosphate -> Phytoene + Diphosphate  (cytoplasm)
   Genes: HK20_03720 or HK20_03715 or HK20_03710

Genes: HK20_03720, HK20_03715, HK20_03710